Caption: The application of nanotechnology in drug delivery of PI3K/Akt/mTOR inhibitors in lung cancer. The administration of PI3K/Akt/mTOR inhibitors in lung cancer could result in tumor regression; however, due to low local concentration, those treatments need to be applied in high dosages and/or in a combination form which consequently leads to higher AEs. Another challenge is the bio-degradation of drugs that diminishes their efficacy in the tumor microenvironment. The conjugation of inhibitors with nanoparticles is a novel approach to deliver drugs more efficiently to the tumor microenvironment. Nanoparticles not only elevate the local concentration of inhibitors that results in higher tumor regression but also reduce the off-target toxicities and drug bio-degradation.
Paper: The PI3K/Akt/mTOR pathway in lung cancer; oncogenic alterations, therapeutic opportunities, challenges, and a glance at the application of nanoparticles. Mohammad-Javad Sanaei, et al. Transl Oncol. 2022 Apr;18:101364. PMC8850794, F4
Pathway figure: PI3K/Akt/mTOR pathway in lung cancer; oncogenic alterations, therapeutic opportunities, challenges, and a glance at the application of nanoparticles
